Organism: Homo sapiens
Source: CollecTRI2
Regulator class: candidate transcription cofactor
Content: signed links from curated resources and from text mining of abstracts (ExTRI2); counts in brackets are statements of an increase or a decrease

Activated targets (14):
- CSF2RA (colony stimulating factor 2 receptor subunit alpha): ExTRI2; PMID 26397153
- NT5E (5'-nucleotidase ecto): ExTRI2; PMID 31309149
- TUBA1B (tubulin alpha 1b): ExTRI2; PMID 31260673
- CXCR4 (C-X-C motif chemokine receptor 4): ExTRI2 (2 up, 0 down); PMID 25193961
- IL10 (interleukin 10): ExTRI2; PMID 16785240
- ITGAM (integrin subunit alpha M): ExTRI2 (2 up, 0 down); PMID 26397153
- CD14 (CD14 molecule): ExTRI2; PMID 26397153
- ELANE (elastase, neutrophil expressed): ExTRI2; PMID 10233885
- IL1B (interleukin 1 beta): ExTRI2; PMID 36124714
- G0S2 (G0/G1 switch 2): ExTRI2; PMID 27605212
- PIN1 (peptidylprolyl cis/trans isomerase, NIMA-interacting 1): ExTRI2 (2 up, 0 down); PMID 20376080
- MIR30C1 (microRNA 30c-1): ExTRI2; PMID 23974200
- UCA1 (urothelial cancer associated 1): ExTRI2 (2 up, 0 down); PMID 26053097
- CSF3R (colony stimulating factor 3 receptor): ExTRI2; PMID 26397153

Repressed targets (7):
- IFNB1 (interferon beta 1): ExTRI2; PMID 24155397
- IFNA1 (interferon alpha 1): ExTRI2; PMID 24155397
- SPI1 (Spi-1 proto-oncogene): ExTRI2; PMID 31852501
- NCAM1 (neural cell adhesion molecule 1): ExTRI2; PMID 17431130
- PLK1 (polo like kinase 1): ExTRI2; PMID 17634129
- TLR4 (toll like receptor 4): ExTRI2 (0 up, 2 down); PMID 24155397, 16785240
- IFNAR1 (interferon alpha and beta receptor subunit 1): ExTRI2 (0 up, 4 down); PMID 33075108

Targets with no sign in the literature, given a positive sign by the database's default rules (2):
- GATA2 (GATA binding protein 2): ExTRI2; PMID 30679799
- KLK3 (kallikrein related peptidase 3): ExTRI2; PMID 1700160

Regulator: CENPV (centromere protein V)
